Caption: Biological mechanism pathway of UCPs regulating BAT thermogenesis. Under external stress stimuli caused by various factors, the sympathetic nervous system, under the complex regulation of the brain's central nervous system, activates the sympathetic nerves, releasing or generating NE, T3, and Glu. These molecules bind to receptors on the BAT cell membrane, such as the α1/β3-AR, activating the downstream cAMP-PKA-UCPs signaling pathway. Specifically, UCPs exert their fundamental biological function of heat production by integrating multiple metabolic pathways, such as lipid metabolism and glucose metabolism. BAT, brown adipose tissue; NE, norepinephrine; T3, triiodothyronine; Glu, glucose; CAMP, 3'-5' Cyclic adenosine monophosphate; PKA, protein kinase A
Paper: Deciphering Uncoupling Proteins in Cellular Homeostasis and Metabolic Health. Yu-Ting Liu, et al. Int J Biol Sci. 2026;22(7). PMC13086006, F3
Pathway figure: Biological mechanism pathway of UCPs regulating BAT thermogenesis
